D-glycero-D-manno-heptose 7-phosphate biosynthesis in Azoarcus olearius

Class: Carbohydrate biosynthesis

Sub-pathway: D-glycero-alpha-D-manno-heptose 7-phosphate and D-glycero-beta-D-manno-heptose 7-phosphate from sedoheptulose 7-phosphate
Step 1 of 1: Phosphoheptose isomerase, gene gmhA (azo0870), UniProt A1K3T2, EC 5.3.1.28
  2 D-sedoheptulose 7-phosphate = D-glycero-alpha-D-manno-heptose 7-phosphate + D-glycero-beta-D-manno-heptose 7-phosphate [RHEA:27489]
  Cofactors: Zn(2+)
  Location: Cytoplasm
  Function: Catalyzes the isomerization of sedoheptulose 7-phosphate in D-glycero-D-manno-heptose 7-phosphate.
  Evidence for the pathway: by sequence model
